Candidate Homo sapiens genes, from OCR of the figure and alias matching: CSF2RA, CXCR4, ACKR3, CXCL12, SETD2, VEGFA, VEGFB, VEGFC, VEGFD, PGF

Caption: Model showing the vasculogenesis pathway that restores tumor vasculature after irradiation and the various inhibitors of this pathway that can improve the radiation response of the tumor. In addition to summarizing the data from the present study, the figure draws data from prior publications., Abbreviations: MAb, monoclonal antibody; HIF-, hypoxia-inducible factor 1; VEGF, vascular endothelial growth factor; IR, irradiation.
Paper: Blockade of SDF-1 after irradiation inhibits tumor recurrences of autochthonous brain tumors in rats. Shie-Chau Liu, et al. Neuro Oncol. 2014 Jan;16(1):21-28. PMC3870826, F5
Pathway figure: Model showing the vasculogenesis pathway that restores tumor vasculature after irradiation and the various inhibitors of this pathway that can improve the radiation response of the tumor
